Caption: The NO-GAPDH-Siah1 cell death cascade in neurons. Severe stress in the brain induces the NO-GAPDH-Siah1 cell death pathway. Glutamate excitotoxicity is illustrated as an example of such severe stress. Stimulation of the NMDA receptor with toxic levels of glutamate leads to an influx of calcium that activates nNOS through calmodulin. Activated nNOS induces the nitrosylation of GAPDH. SNO-GAPDH binds Siah1, which in turn escorts GAPDH to the nucleus. Once in the nucleus, GAPDH binds to p300/CBP and activates it via acetylation. P300/CBP induces cell death by activating p53-mediated transcription of cell death genes.
Paper: Nitric oxide-GAPDH transcriptional signaling mediates behavioral actions of cocaine. Maged M. Harraz, et al. CNS Neurol Disord Drug Targets. ;14(6):757-763. PMC4831565, Figure 1
Pathway figure: NO-GAPDH-Siah1 cell death cascade in neurons
